# CAMK2G (calcium/calmodulin dependent protein kinase II gamma)

Organism: Homo sapiens
Source: PhosphoSitePlus regulatory sites

Modified sites with a known effect (3):
- S26 phosphorylation: ELGKGAFsVVRRCVK | domain Pkinase | function: enzymatic activity, inhibited; phosphorylation | note: phosphorylation works as an internal break, switching off the constitutively active oligomeric CaMKII.; decreases T287 autophosphorylation | PMID 23289753
- T287 phosphorylation: SMMHRQEtVECLRKF | function: protein stabilization; intracellular localization; enzymatic activity, induced | note: induces translocation of HDAC4 and 5;  cotransport of Ca2+/CaM to the nucleus along with CaMK2G | PMID 19884317; 25303525
- S334 phosphorylation: GGVKKRKsSSSVHLM | function: intracellular localization | note: dephosphorylation of S334 of CaMKIIG  necessary for its nuclear translocation | PMID 25303525

Protein type: EC 2.7.11.17; KINASE; Kinase, protein; Protein kinase, CAMK; Protein kinase, Ser/Thr (non-receptor)
UniProt: Q13555
